MNXR162957: Tetrahydrofolate Transport via Anion Antiport

Reaction: (6S)-5,6,7,8-tetrahydrofolate (MNXM1103936) [side 1] + H2O (WATER) [side 2] = (6S)-5,6,7,8-tetrahydrofolate (MNXM1103936) [side 2] + H2O (WATER) [side 1]
Mass and charge balanced. Transport between compartments.
Compounds:
- (6S)-5,6,7,8-tetrahydrofolate (MNXM1103936; chebi:57453), C19H21N7O6, charge -2, SMILES NC1=NC2=C(N[C@@H](CNC3=CC=C(C(=O)N[C@@H](CCC(=O)[O-])C(=O)[O-])C=C3)CN2)C(=O)N1
- H2O (WATER; mnx:WATER), H2O, charge 0, SMILES [H]O[H]

The same reaction in each source database:
- BiGG THFt2_1 (Tetrahydrofolate Transport via Anion Antiport): 5,6,7,8-Tetrahydrofolate [cytosol] + H2O H2O [extracellular] = H2O H2O [cytosol] + 5,6,7,8-Tetrahydrofolate [extracellular]
- VMH THFt2: Water [cytosol] + 5,6,7,8-Tetrahydrofolate [extracellular] => Water [extracellular] + 5,6,7,8-Tetrahydrofolate [cytosol]
